Pathway figure: MITF function in the nucleus of a melanosome to activate melanin synthesis and secretion and melanocyte growth and survival
Paper: The Genetics of Deafness in Domestic Animals. George M. Strain. Front Vet Sci. 2015;2:29. PMC4672198, F2
Automatic matches of the figure's words to Homo sapiens gene names (unchecked): EDN3, KITLG, EDNRB, MC1R, KIT, CTNNB1, SOX10, PAX3, MITF

Caption: Modulation of MITF function in the nucleus of a melanosome to activate melanin synthesis and secretion and melanocyte growth and survival. The promoter region of MITF can be modified by PAX3, SOX10, TCF, LEF-1, and CREB; TCF and LEF-1 are activated by β catenin from Wnt activation of the FZD receptor and CREB is activated by cAMP from MC1R activation by αMSH. EDNRB, activated by Edn3 and KIT activated by KITLG, act on the MAPK pathway to influence posttranslational Mitf function. Modified from Price and Fisher ().
